Benzaldehydes
Homo sapiens, Comparative Toxicogenomics Database, MeSH D001547

Benzaldehydes results in decreased activity of protein:
- ALDH1A2, ALDH2 (PMID 22079344)
